Organism: Brucella ovis (strain ATCC 25840 / 63/290 / NCTC 10512)

Sub-pathway: NH(3) and pyruvate from D-alanine
Step 1 of 1: D-amino acid dehydrogenase, gene dadA (BOV_A0866), UniProt A5VVJ0, EC 1.4.99.-
  a D-alpha-amino acid + A + H2O = a 2-oxocarboxylate + AH2 + NH4(+) [RHEA:18125]
  Cofactors: FAD

Pathway: D-alanine degradation (amino-acid degradation) in Brucella ovis (strain ATCC 25840 / 63/290 / NCTC 10512).
